A drug

Properties
  Formula: C6396H9850N1694O2012S44
  Exact mass: 143988.8233
  Mol weight: 144077.73
  Type: Peptide Monoclonal antibody
  Sequence: (Heavy chain) QVQLQESGPG LVKPSQTLSL TCTVSGGSIS SGEYYWNWIR QHPGKGLEWI GYIYYSGSTY YNPSLKSRVT ISVDTSKNQF SLKLSSVTAA DTAVYYCARE SVAGFDYWGQ GTLVTVSSAS TKGPSVFPLA PCSRSTSEST AALGCLVKDY FPEPVTVSWN SGALTSGVHT FPAVLQSSGL YSLSSVVTVP SSNFGTQTYT CNVDHKPSNT KVDKTVERKC CVECPPCPAP PVAGPSVFLF PPKPKDTLMI SRTPEVTCVV VDVSHEDPEV QFNWYVDGVE VHNAKTKPRE EQFNSTFRVV SVLTVVHQDW LNGKEYKCKV SNKGLPAPIE KTISKTKGQP REPQVYTLPP SREEMTKNQV SLTCLVKGFY PSDIAVEWES NGQPENNYKT TPPMLDSDGS FFLYSKLTVD KSRWQQGNVF SCSVMHEALH NHYTQKSLSL SPGK (Light chain) EIVLTQSPGT LSLSPGERAT LSCRASQSVS SSYLAWYQQK PGQAPRLLIY GTSSRATGIP DRFSGSGSGT DFTLTISRLE PEDFAVYYCQ QYGSSPITFG QGTRLEIKRT VAAPSVFIFP PSDEQLKSGT ASVVCLLNNF YPREAKVQWK VDNALQSGNS QESVTEQDSK DSTYSLSSTL TLSKADYEKH KVYACEVTHQ GLSSPVTKSF NRGEC (Disulfide bridge: H22-H97, H132-L215, H145-H201, H220-H'220, H221-H'221, H224-H'224, H227-H'227, H258-H318, H364-H422, H'22-H'97, H'132-L'215, H'145-H'201, H'258-H'318, H'364-H'422, L23-L89, L135-L195, L'23-L'89, L'135-L'195)

Efficacy
  Antineoplastic, Anti-activin receptor-like kinase antibody

Targets
  ACVRL1

Pathways of the targets
  Cytokine-cytokine receptor interaction (hsa04060)

Name of this drug: Ascrinvacumab (USAN/INN)
KEGG drug D11709

Classification
  Target-based classification of drugs > Protein kinases > Receptor serine/threonine kinases (RSTK) > TGFBR1 family > ACVRL1

Cross-references
  CAS: 1463459-96-2
  PubChem: 405226575
